Pathway figure: International Union of Basic and Clinical Pharmacology. CX. Classification of Receptors for 5-hydroxytryptamine; Pharmacology and Function
Paper: International Union of Basic and Clinical Pharmacology. CX. Classification of Receptors for 5-hydroxytryptamine; Pharmacology and Function. Nicholas M. Barnes, et al. Pharmacol Rev. 2021 Jan;73(1):310-520. PMC7770494, F33
Possible Homo sapiens genes, matched automatically to the figure's text: CDC42, CDK5, DCX, TSC2, TSC1, NF1

Caption: Engagement of Cdk5 and mTOR signaling pathways by 5-HT6 receptor and their role in neurodevelopmental processes and cognition. Left panel: The 5-HT6 receptor constitutively interacts with Cdk5 (and its activator p35), which phosphorylates the receptor at Ser350. This enables 5-HT6 receptor to promote neurite growth via the activation of the Rho GTPase Cdc42. Cdk5 activity, under the control of 5-HT6 receptor, also enables migration of pyramidal cortical neurons, likely via the phosphorylation of doublecortin (DCX) and focal adhesion kinase (FAK). These effects are agonist-independent and prevented by inverse agonists. Right panel: The 5-HT6 receptor recruits several proteins of the mTOR pathway, including mTOR itself and Raptor, two protein components of the mTORC1 complex, neurofibromin (NF1), Vps34, and Rheb. Prefrontal 5-HT6 receptors engage mTOR signaling upon agonist stimulation and in rat neurodevelopmental models of schizophrenia to compromise social cognition and episodic memory, whereas 5-HT6 receptor blockade by antagonists or direct mTOR inhibition by rapamycin rescue cognitive deficits in these models.
